# DAPK1 - calmodulin complex
Organism: Mus musculus
Complex Portal accession: CPX-106
Also called: Death-associated protein kinase 1 - calmodulin complex
Assembly: Heterodimer

Serine/threonine protein kinase associated with cell survival, apoptosis and autophagic cell death pathways. DAPK2 is activated by dephosphorylation of Ser-308 and calcium-calmodulin binding. Complex activity is regulated via various phosphorylation sites, two of which (Ser-298 and Ser-308) are located on the autoregulatory domain (ARD) of DAPK2.

Properties: Ca2+ is required for kinase activity.

Gene Ontology: DAPK1 - calmodulin complex (GO:1990722); calmodulin-dependent protein kinase activity (GO:0004683); protein serine/threonine kinase activity (GO:0004674); ATP binding (GO:0005524); regulation of response to tumor cell (GO:0002834); positive regulation of autophagic cell death (GO:1904094); positive regulation of apoptotic process (GO:0043065)

Components:
- calcium(2+) (CHEBI:29108), 1 copy
- UniProt P62204, 1 copy
- Dapk1 (Death-associated protein kinase 1, UniProt Q80YE7), 1 copy

EC: 2.7.11.1
Evidence: biological system reconstruction evidence based on orthology evidence used in manual assertion (ECO:0005544)